1-deoxy-D-xylulose-5-phosphate synthase
Rhea reaction RHEA:12605 (part 2 of 2)

Enzyme classification: EC 2.2.1.7, 1-deoxy-D-xylulose-5-phosphate synthase
Equation: D-glyceraldehyde 3-phosphate + pyruvate + H(+) = 1-deoxy-D-xylulose 5-phosphate + CO2
Left side:
- D-glyceraldehyde 3-phosphate [D-glyceraldehyde 3-phosphate(2−)]: CHEBI:59776; formula C3H5O6P, charge -2; SMILES O=C[C@H](O)COP(=O)([O-])[O-]
- pyruvate: CHEBI:15361; formula C3H3O3, charge -1; SMILES CC(=O)C(=O)[O-]
- H(+) [hydron]: CHEBI:15378; formula H, charge 1; SMILES [H+]
Right side:
- 1-deoxy-D-xylulose 5-phosphate [1-deoxy-D-xylulose 5-phosphate(2−)]: CHEBI:57792; formula C5H9O7P, charge -2; SMILES CC(=O)[C@@H](O)[C@H](O)COP(=O)([O-])[O-]
- CO2 [carbon dioxide]: CHEBI:16526; formula CO2, charge 0; SMILES O=C=O
Reaction SMILES (left to right): [H]C(=O)[C@H](O)COP(=O)([O-])[O-].CC(=O)C(=O)[O-].[H+]>>CC(=O)[C@@H](O)[C@H](O)COP(=O)([O-])[O-].O=C=O
Status: approved, chemically balanced.
Gene Ontology function: GO:0008661 1-deoxy-D-xylulose-5-phosphate synthase activity
Cross-references: EcoCyc DXS-RXN; MetaCyc DXS-RXN; KEGG R05636

- Listeria innocua serovar 6a (strain ATCC BAA-680 / CLIP 11262): dxs, 1-deoxy-D-xylulose-5-phosphate synthase (Q92BZ0; by sequence model)
- Listeria monocytogenes serotype 4b (strain CLIP80459): dxs, 1-deoxy-D-xylulose-5-phosphate synthase (C1L2S1; by sequence model)
- Listeria monocytogenes serotype 4b (strain F2365): dxs, 1-deoxy-D-xylulose-5-phosphate synthase (Q71ZV7; by sequence model)
- Listeria monocytogenes serovar 1/2a (strain ATCC BAA-679 / EGD-e): dxs, 1-deoxy-D-xylulose-5-phosphate synthase (Q8Y7C1; by sequence model)
- Listeria welshimeri serovar 6b (strain ATCC 35897 / DSM 20650 / CCUG 15529 / CIP 8149 / NCTC 11857 / SLCC 5334 / V8): dxs, 1-deoxy-D-xylulose-5-phosphate synthase (A0AIG6; by sequence model)
- Lysinibacillus sphaericus (strain C3-41): dxs, 1-deoxy-D-xylulose-5-phosphate synthase (B1HRX4; by sequence model)
- Macrococcoides caseolyticum (strain JCSC5402) (Macrococcus caseolyticus): dxs, 1-deoxy-D-xylulose-5-phosphate synthase (B9E6Q6; by sequence model)
- Magnetococcus marinus (strain ATCC BAA-1437 / JCM 17883 / MC-1): dxs, 1-deoxy-D-xylulose-5-phosphate synthase (A0L6H3; by sequence model)
- Malacoplasma penetrans (strain HF-2) (Mycoplasma penetrans): dxs, 1-deoxy-D-xylulose-5-phosphate synthase (Q8EWX7; by sequence model)
- Mannheimia succiniciproducens (strain KCTC 0769BP / MBEL55E): dxs, 1-deoxy-D-xylulose-5-phosphate synthase (Q65TP4; by sequence model)
- Maricaulis maris (strain MCS10) (Caulobacter maris): dxs, 1-deoxy-D-xylulose-5-phosphate synthase (Q0ARE5; by sequence model)
- Marinomonas sp. (strain MWYL1): dxs, 1-deoxy-D-xylulose-5-phosphate synthase (A6VUE5; by sequence model)
- Mesorhizobium japonicum (strain LMG 29417 / CECT 9101 / MAFF 303099) (Mesorhizobium loti (strain MAFF 303099)): dxs, 1-deoxy-D-xylulose-5-phosphate synthase (Q985Y3; by sequence model)
- Methylacidiphilum infernorum (isolate V4) (Methylokorus infernorum (strain V4)): dxs, 1-deoxy-D-xylulose-5-phosphate synthase (B3DW88; by sequence model)
- Methylibium petroleiphilum (strain ATCC BAA-1232 / LMG 22953 / PM1): dxs, 1-deoxy-D-xylulose-5-phosphate synthase (A2SJ46; by sequence model)
- Methylobacillus flagellatus (strain ATCC 51484 / DSM 6875 / VKM B-1610 / KT): dxs, 1-deoxy-D-xylulose-5-phosphate synthase (Q1GZD7; by sequence model)
- Methylococcus capsulatus (strain ATCC 33009 / NCIMB 11132 / Bath): dxs, 1-deoxy-D-xylulose-5-phosphate synthase (Q60AN1; by sequence model)
- Microcystis aeruginosa (strain NIES-843 / IAM M-2473): dxs, 1-deoxy-D-xylulose-5-phosphate synthase (B0JL88; by sequence model)
- Moorella thermoacetica (strain ATCC 39073 / JCM 9320): dxs, 1-deoxy-D-xylulose-5-phosphate synthase (Q2RIB9; by sequence model)
- Mycobacterium avium (strain 104): dxs, 1-deoxy-D-xylulose-5-phosphate synthase (A0QIL6; by sequence model)
- Mycobacterium bovis (strain ATCC BAA-935 / AF2122/97): dxs, 1-deoxy-D-xylulose-5-phosphate synthase (P0A555; by sequence model)
- Mycobacterium bovis (strain BCG / Pasteur 1173P2): dxs, 1-deoxy-D-xylulose-5-phosphate synthase (A1KM20; by sequence model)
- Mycobacterium bovis (strain BCG / Tokyo 172 / ATCC 35737 / TMC 1019): dxs, 1-deoxy-D-xylulose-5-phosphate synthase (C1AFE1; by sequence model)
- Mycobacterium leprae (strain Br4923): dxs, 1-deoxy-D-xylulose-5-phosphate synthase (B8ZQW9; by sequence model)
- Mycobacterium leprae (strain TN): dxs, 1-deoxy-D-xylulose-5-phosphate synthase (Q50000; by sequence model)
- Mycobacterium sp. (strain JLS): dxs, 1-deoxy-D-xylulose-5-phosphate synthase (A3PYK6; by sequence model)
- Mycobacterium sp. (strain KMS): dxs, 1-deoxy-D-xylulose-5-phosphate synthase (A1UF44; by sequence model)
- Mycobacterium sp. (strain MCS): dxs, 1-deoxy-D-xylulose-5-phosphate synthase (Q1B9W8; by sequence model)
- Mycobacterium tuberculosis (strain ATCC 25177 / H37Ra): dxs, 1-deoxy-D-xylulose-5-phosphate synthase (A5U634; by sequence model)
- Mycobacterium tuberculosis (strain ATCC 25618 / H37Rv): dxs, 1-deoxy-D-xylulose-5-phosphate synthase (P9WNS3; by sequence model)
- Mycobacterium tuberculosis (strain CDC 1551 / Oshkosh): dxs, 1-deoxy-D-xylulose-5-phosphate synthase (P9WNS2; by sequence model)
- Mycobacterium ulcerans (strain Agy99): dxs, 1-deoxy-D-xylulose-5-phosphate synthase (A0PT40; by sequence model)
- Mycobacteroides abscessus (strain ATCC 19977 / DSM 44196 / CCUG 20993 / CIP 104536 / JCM 13569 / NCTC 13031 / TMC 1543 / L948) (Mycobacterium abscessus): dxs, 1-deoxy-D-xylulose-5-phosphate synthase (B1MCU7; by sequence model)
- Mycolicibacterium gilvum (strain PYR-GCK) (Mycobacterium gilvum (strain PYR-GCK)): dxs, 1-deoxy-D-xylulose-5-phosphate synthase (A4TCS5; by sequence model)
- Mycolicibacterium paratuberculosis (strain ATCC BAA-968 / K-10) (Mycobacterium paratuberculosis): dxs, 1-deoxy-D-xylulose-5-phosphate synthase (Q73W57; by sequence model)
- Mycolicibacterium smegmatis (strain ATCC 700084 / mc(2)155) (Mycobacterium smegmatis): dxs, 1-deoxy-D-xylulose-5-phosphate synthase (A0QW19; by sequence model)
- Mycolicibacterium vanbaalenii (strain DSM 7251 / JCM 13017 / BCRC 16820 / KCTC 9966 / NRRL B-24157 / PYR-1) (Mycobacterium vanbaalenii): dxs, 1-deoxy-D-xylulose-5-phosphate synthase (A1T7Z0; by sequence model)
- Myxococcus xanthus (strain DK1622): dxs, 1-deoxy-D-xylulose-5-phosphate synthase (Q1D3G4; by sequence model)
- Natranaerobius thermophilus (strain ATCC BAA-1301 / DSM 18059 / JW/NM-WN-LF): dxs, 1-deoxy-D-xylulose-5-phosphate synthase (B2A526; by sequence model)
- Neisseria gonorrhoeae (strain ATCC 700825 / FA 1090): dxs, 1-deoxy-D-xylulose-5-phosphate synthase (Q5FAI2; by sequence model)
- Neisseria gonorrhoeae (strain NCCP11945): dxs, 1-deoxy-D-xylulose-5-phosphate synthase (B4RNW6; by sequence model)
- Neisseria meningitidis serogroup A / serotype 4A (strain DSM 15465 / Z2491): dxs, 1-deoxy-D-xylulose-5-phosphate synthase (Q9JW13; by sequence model)
- Neisseria meningitidis serogroup B (strain ATCC BAA-335 / MC58): dxs, 1-deoxy-D-xylulose-5-phosphate synthase (Q9JXV7; by sequence model)
- Neisseria meningitidis serogroup C (strain 053442): dxs, 1-deoxy-D-xylulose-5-phosphate synthase (A9M1G3; by sequence model)
- Neisseria meningitidis serogroup C / serotype 2a (strain ATCC 700532 / DSM 15464 / FAM18): dxs, 1-deoxy-D-xylulose-5-phosphate synthase (A1KS32; by sequence model)
- Nitratidesulfovibrio vulgaris (strain ATCC 29579 / DSM 644 / CCUG 34227 / NCIMB 8303 / VKM B-1760 / Hildenborough) (Desulfovibrio vulgaris): dxs, 1-deoxy-D-xylulose-5-phosphate synthase (Q72CD3; by sequence model)
- Nitratidesulfovibrio vulgaris (strain DP4) (Desulfovibrio vulgaris): dxs, 1-deoxy-D-xylulose-5-phosphate synthase (A1VE69; by sequence model)
- Nitratiruptor sp. (strain SB155-2): dxs, 1-deoxy-D-xylulose-5-phosphate synthase (A6Q1Z6; by sequence model)
- Nitrobacter hamburgensis (strain DSM 10229 / NCIMB 13809 / X14): dxs, 1-deoxy-D-xylulose-5-phosphate synthase (Q1QQ40; by sequence model)
- Nitrobacter winogradskyi (strain ATCC 25391 / DSM 10237 / CIP 104748 / NCIMB 11846 / Nb-255): dxs, 1-deoxy-D-xylulose-5-phosphate synthase (Q3SUZ1; by sequence model)
- Nitrosococcus oceani (strain ATCC 19707 / BCRC 17464 / JCM 30415 / NCIMB 11848 / C-107): dxs, 1-deoxy-D-xylulose-5-phosphate synthase (Q3JAD1; by sequence model)
- Nitrosomonas europaea (strain ATCC 19718 / CIP 103999 / KCTC 2705 / NBRC 14298): dxs, 1-deoxy-D-xylulose-5-phosphate synthase (Q82VD3; by sequence model)
- Nitrosomonas eutropha (strain DSM 101675 / C91 / Nm57): dxs, 1-deoxy-D-xylulose-5-phosphate synthase (Q0AFY6; by sequence model)
- Nitrosospira multiformis (strain ATCC 25196 / NCIMB 11849 / C 71): dxs, 1-deoxy-D-xylulose-5-phosphate synthase (Q2YCH7; by sequence model)
- Nocardia farcinica (strain IFM 10152): dxs, 1-deoxy-D-xylulose-5-phosphate synthase (Q5YTA2; by sequence model)
- Nocardioides sp. (strain ATCC BAA-499 / JS614): dxs, 1-deoxy-D-xylulose-5-phosphate synthase (A1SKM6; by sequence model)
- Nostoc punctiforme (strain ATCC 29133 / PCC 73102): dxs, 1-deoxy-D-xylulose-5-phosphate synthase (B2J5P1; by sequence model)
- Nostoc sp. (strain PCC 7120 / SAG 25.82 / UTEX 2576): dxs, 1-deoxy-D-xylulose-5-phosphate synthase (Q8YZ80; by sequence model)
- Novosphingobium aromaticivorans (strain ATCC 700278 / DSM 12444 / CCUG 56034 / CIP 105152 / NBRC 16084 / F199): dxs, 1-deoxy-D-xylulose-5-phosphate synthase (Q2GC13; by sequence model)
- Oleidesulfovibrio alaskensis (strain ATCC BAA-1058 / DSM 17464 / G20) (Desulfovibrio alaskensis): dxs, 1-deoxy-D-xylulose-5-phosphate synthase (Q30Z99; by sequence model)
- Oryza sativa subsp. japonica (Rice): CLA1, 1-deoxy-D-xylulose-5-phosphate synthase 1, chloroplastic (O22567); Os07g0190000, Probable 1-deoxy-D-xylulose-5-phosphate synthase 2, chloroplastic (Q6YU51)
- Paenarthrobacter aurescens (strain TC1): dxs, 1-deoxy-D-xylulose-5-phosphate synthase (A1R5N7; by sequence model)
- Parabacteroides distasonis (strain ATCC 8503 / DSM 20701 / CIP 104284 / JCM 5825 / NCTC 11152): dxs, 1-deoxy-D-xylulose-5-phosphate synthase (A6LFB9; by sequence model)
- Paraburkholderia phymatum (strain DSM 17167 / CIP 108236 / LMG 21445 / STM815) (Burkholderia phymatum): dxs, 1-deoxy-D-xylulose-5-phosphate synthase (B2JP68; by sequence model)
- Paraburkholderia xenovorans (strain LB400): dxs, 1-deoxy-D-xylulose-5-phosphate synthase (Q13RX1; by sequence model)
- Paracidovorax citrulli (strain AAC00-1) (Acidovorax citrulli): dxs, 1-deoxy-D-xylulose-5-phosphate synthase (A1TNR1; by sequence model)
- Parafrankia sp. (strain EAN1pec): dxs, 1-deoxy-D-xylulose-5-phosphate synthase (A8L0K9; by sequence model)
- Paramagnetospirillum magneticum (strain ATCC 700264 / AMB-1) (Magnetospirillum magneticum): dxs, 1-deoxy-D-xylulose-5-phosphate synthase (Q2W367; by sequence model)
- Parasynechococcus marenigrum (strain WH8102): dxs, 1-deoxy-D-xylulose-5-phosphate synthase (Q7U6P6; by sequence model)
- Pasteurella multocida (strain Pm70): dxs, 1-deoxy-D-xylulose-5-phosphate synthase (P57848; by sequence model)
- Pectobacterium atrosepticum (strain SCRI 1043 / ATCC BAA-672) (Erwinia carotovora subsp. atroseptica): dxs, 1-deoxy-D-xylulose-5-phosphate synthase (Q6D844; by sequence model)
- Pectobacterium carotovorum subsp. carotovorum (strain PC1): dxs, 1-deoxy-D-xylulose-5-phosphate synthase (C6DB37; by sequence model)
- Pelagibacter ubique (strain HTCC1062): dxs, 1-deoxy-D-xylulose-5-phosphate synthase (Q4FN07; by sequence model)
- Pelotomaculum thermopropionicum (strain DSM 13744 / JCM 10971 / SI): dxs, 1-deoxy-D-xylulose-5-phosphate synthase (A5D2Z6; by sequence model)
- Phenylobacterium zucineum (strain HLK1): dxs, 1-deoxy-D-xylulose-5-phosphate synthase (B4RGW0; by sequence model)
- Phocaeicola vulgatus (strain ATCC 8482 / DSM 1447 / JCM 5826 / CCUG 4940 / NBRC 14291 / NCTC 11154) (Bacteroides vulgatus): dxs, 1-deoxy-D-xylulose-5-phosphate synthase (A6L175; by sequence model)
- Photobacterium profundum (strain SS9): dxs, 1-deoxy-D-xylulose-5-phosphate synthase (Q6LU07; by sequence model)
- Photorhabdus laumondii subsp. laumondii (strain DSM 15139 / CIP 105565 / TT01) (Photorhabdus luminescens subsp. laumondii): dxs, 1-deoxy-D-xylulose-5-phosphate synthase (Q7N0J7; by sequence model)
- Picosynechococcus sp. (strain ATCC 27264 / PCC 7002 / PR-6) (Agmenellum quadruplicatum): dxs, 1-deoxy-D-xylulose-5-phosphate synthase (B1XKC5; by sequence model)
- Polaromonas naphthalenivorans (strain CJ2): dxs, 1-deoxy-D-xylulose-5-phosphate synthase (A1VMD7; by sequence model)
- Polaromonas sp. (strain JS666 / ATCC BAA-500): dxs, 1-deoxy-D-xylulose-5-phosphate synthase (Q12CQ9; by sequence model)
- Porphyromonas gingivalis (strain ATCC 33277 / DSM 20709 / CIP 103683 / JCM 12257 / NCTC 11834 / 2561): dxs, 1-deoxy-D-xylulose-5-phosphate synthase (B2RMK4; by sequence model)
- Porphyromonas gingivalis (strain ATCC BAA-308 / W83): dxs, 1-deoxy-D-xylulose-5-phosphate synthase (Q7MSZ3; by sequence model)
- Prochlorococcus marinus (strain AS9601): dxs, 1-deoxy-D-xylulose-5-phosphate synthase (A2BR27; by sequence model)
- Prochlorococcus marinus (strain MIT 9211): dxs, 1-deoxy-D-xylulose-5-phosphate synthase (A9BAC1; by sequence model)
- Prochlorococcus marinus (strain MIT 9215): dxs, 1-deoxy-D-xylulose-5-phosphate synthase (A8G4R9; by sequence model)
- Prochlorococcus marinus (strain MIT 9301): dxs, 1-deoxy-D-xylulose-5-phosphate synthase (A3PCV0; by sequence model)
- Prochlorococcus marinus (strain MIT 9303): dxs, 1-deoxy-D-xylulose-5-phosphate synthase (A2C9X1; by sequence model)
- Prochlorococcus marinus (strain MIT 9312): dxs, 1-deoxy-D-xylulose-5-phosphate synthase (Q31AZ2; by sequence model)
- Prochlorococcus marinus (strain MIT 9313): dxs, 1-deoxy-D-xylulose-5-phosphate synthase (Q7V7Q3; by sequence model)
- Prochlorococcus marinus (strain MIT 9515): dxs, 1-deoxy-D-xylulose-5-phosphate synthase (A2BWN6; by sequence model)
- Prochlorococcus marinus (strain NATL1A): dxs, 1-deoxy-D-xylulose-5-phosphate synthase (A2C220; by sequence model)
- Prochlorococcus marinus (strain NATL2A): dxs, 1-deoxy-D-xylulose-5-phosphate synthase (Q46L36; by sequence model)
- Prochlorococcus marinus (strain SARG / CCMP1375 / SS120): dxs, 1-deoxy-D-xylulose-5-phosphate synthase (Q7VC14; by sequence model)
- Prochlorococcus marinus subsp. pastoris (strain CCMP1986 / NIES-2087 / MED4): dxs, 1-deoxy-D-xylulose-5-phosphate synthase (Q7V1G6; by sequence model)
- Proteus mirabilis (strain HI4320): dxs, 1-deoxy-D-xylulose-5-phosphate synthase (B4EU31; by sequence model)
- Protochlamydia amoebophila (strain UWE25): dxs, 1-deoxy-D-xylulose-5-phosphate synthase (Q6MDK6; by sequence model)
- Pseudarthrobacter chlorophenolicus (strain ATCC 700700 / DSM 12829 / CIP 107037 / JCM 12360 / KCTC 9906 / NCIMB 13794 / A6) (Arthrobacter chlorophenolicus): dxs, 1-deoxy-D-xylulose-5-phosphate synthase (B8HH36; by sequence model)
- Pseudoalteromonas atlantica (strain T6c / ATCC BAA-1087): dxs, 1-deoxy-D-xylulose-5-phosphate synthase (Q15W93; by sequence model)
- Pseudoalteromonas translucida (strain TAC 125): dxs, 1-deoxy-D-xylulose-5-phosphate synthase (Q3II09; by sequence model)
- Pseudomonas aeruginosa (strain ATCC 15692 / DSM 22644 / CIP 104116 / JCM 14847 / LMG 12228 / 1C / PRS 101 / PAO1): dxs, 1-deoxy-D-xylulose-5-phosphate synthase (Q9KGU7; by sequence model)
- Pseudomonas aeruginosa (strain LESB58): dxs, 1-deoxy-D-xylulose-5-phosphate synthase (B7V7R4; by sequence model)
- Pseudomonas aeruginosa (strain UCBPP-PA14): dxs, 1-deoxy-D-xylulose-5-phosphate synthase (Q02SL1; by sequence model)
- Pseudomonas entomophila (strain DSM 28517 / CCUG 61470 / CECT 7985 / L48): dxs, 1-deoxy-D-xylulose-5-phosphate synthase (Q1IFL1; by sequence model)
- Pseudomonas fluorescens (strain ATCC BAA-477 / NRRL B-23932 / Pf-5): dxs, 1-deoxy-D-xylulose-5-phosphate synthase (Q4K5A5; by sequence model)
- Pseudomonas fluorescens (strain Pf0-1): dxs, 1-deoxy-D-xylulose-5-phosphate synthase (Q3K660; by sequence model)
- Pseudomonas fluorescens (strain SBW25): dxs, 1-deoxy-D-xylulose-5-phosphate synthase (C3K2R1; by sequence model)
- Pseudomonas paraeruginosa (strain DSM 24068 / PA7) (Pseudomonas aeruginosa (strain PA7)): dxs, 1-deoxy-D-xylulose-5-phosphate synthase (A6V058; by sequence model)
- Pseudomonas putida (strain ATCC 47054 / DSM 6125 / CFBP 8728 / NCIMB 11950 / KT2440): dxs, 1-deoxy-D-xylulose-5-phosphate synthase (Q88QG7; by sequence model)
- Pseudomonas putida (strain ATCC 700007 / DSM 6899 / JCM 31910 / BCRC 17059 / LMG 24140 / F1): dxs, 1-deoxy-D-xylulose-5-phosphate synthase (A5VXW9; by sequence model)
- Pseudomonas putida (strain GB-1): dxs, 1-deoxy-D-xylulose-5-phosphate synthase (B0KL79; by sequence model)
- Pseudomonas putida (strain W619): dxs, 1-deoxy-D-xylulose-5-phosphate synthase (B1J3G4; by sequence model)
- Pseudomonas savastanoi pv. phaseolicola (strain 1448A / Race 6) (Pseudomonas syringae pv. phaseolicola (strain 1448A / Race 6)): dxs, 1-deoxy-D-xylulose-5-phosphate synthase (Q48NX0; by sequence model)
- Pseudomonas syringae pv. syringae (strain B728a): dxs, 1-deoxy-D-xylulose-5-phosphate synthase (Q4ZYU8; by sequence model)
- Pseudomonas syringae pv. tomato (strain ATCC BAA-871 / DC3000): dxs, 1-deoxy-D-xylulose-5-phosphate synthase (Q889Q1; by sequence model)
- Psychrobacter arcticus (strain DSM 17307 / VKM B-2377 / 273-4): dxs, 1-deoxy-D-xylulose-5-phosphate synthase (Q4FV64; by sequence model)
- Psychrobacter cryohalolentis (strain ATCC BAA-1226 / DSM 17306 / VKM B-2378 / K5): dxs, 1-deoxy-D-xylulose-5-phosphate synthase (Q1QE74; by sequence model)
- Psychromonas ingrahamii (strain DSM 17664 / CCUG 51855 / 37): dxs, 1-deoxy-D-xylulose-5-phosphate synthase (A1SWW6; by sequence model)
- Ralstonia nicotianae (strain ATCC BAA-1114 / GMI1000) (Ralstonia solanacearum): dxs, 1-deoxy-D-xylulose-5-phosphate synthase (Q8XX95; by sequence model)
- Ralstonia pickettii (strain 12J): dxs, 1-deoxy-D-xylulose-5-phosphate synthase (B2U930; by sequence model)
- Renibacterium salmoninarum (strain ATCC 33209 / DSM 20767 / JCM 11484 / NBRC 15589 / NCIMB 2235): dxs, 1-deoxy-D-xylulose-5-phosphate synthase (A9WRA9; by sequence model)
- Rhizobium etli (strain ATCC 51251 / DSM 11541 / JCM 21823 / NBRC 15573 / CFN 42): dxs, 1-deoxy-D-xylulose-5-phosphate synthase (Q2KBR2; by sequence model)
- Rhizobium etli (strain CIAT 652): dxs, 1-deoxy-D-xylulose-5-phosphate synthase (B3PS68; by sequence model)
- Rhizobium johnstonii (strain DSM 114642 / LMG 32736 / 3841) (Rhizobium leguminosarum bv. viciae): dxs, 1-deoxy-D-xylulose-5-phosphate synthase (Q1MKN4; by sequence model)
- Rhizobium leguminosarum bv. trifolii (strain WSM2304): dxs, 1-deoxy-D-xylulose-5-phosphate synthase (B5ZS68; by sequence model)
- Rhizobium meliloti (strain 1021) (Ensifer meliloti) (Sinorhizobium meliloti): dxs, 1-deoxy-D-xylulose-5-phosphate synthase (Q92RJ1; by sequence model)
- Rhizobium rhizogenes (strain K84 / ATCC BAA-868) (Agrobacterium radiobacter): dxs, 1-deoxy-D-xylulose-5-phosphate synthase (B9JAL7; by sequence model)
- Rhizorhabdus wittichii (strain DSM 6014 / CCUG 31198 / JCM 15750 / NBRC 105917 / EY 4224 / RW1) (Sphingomonas wittichii): dxs, 1-deoxy-D-xylulose-5-phosphate synthase (A5V6A9; by sequence model)
- Rhodobacter capsulatus (Rhodopseudomonas capsulata): dxs, 1-deoxy-D-xylulose-5-phosphate synthase (P26242; by sequence model)
- Rhodococcus erythropolis (strain PR4 / NBRC 100887): dxs, 1-deoxy-D-xylulose-5-phosphate synthase (C0ZYV9; by sequence model)
- Rhodococcus jostii (strain RHA1): dxs, 1-deoxy-D-xylulose-5-phosphate synthase (Q0S1H1; by sequence model)
- Rhodopirellula baltica (strain DSM 10527 / NCIMB 13988 / SH1): dxs, 1-deoxy-D-xylulose-5-phosphate synthase (Q7UWB7; by sequence model)
- Rhodopseudomonas palustris (strain ATCC BAA-98 / CGA009): dxs, 1-deoxy-D-xylulose-5-phosphate synthase (Q6NB76; by sequence model)
- Rhodopseudomonas palustris (strain BisA53): dxs, 1-deoxy-D-xylulose-5-phosphate synthase (Q07SR3; by sequence model)
- Rhodopseudomonas palustris (strain BisB18): dxs, 1-deoxy-D-xylulose-5-phosphate synthase (Q21A74; by sequence model)
- Rhodopseudomonas palustris (strain BisB5): dxs, 1-deoxy-D-xylulose-5-phosphate synthase (Q130G7; by sequence model)
- Rhodopseudomonas palustris (strain HaA2): dxs, 1-deoxy-D-xylulose-5-phosphate synthase (Q2IRL7; by sequence model)
- Rhodopseudomonas palustris (strain TIE-1): dxs, 1-deoxy-D-xylulose-5-phosphate synthase (B3QFY7; by sequence model)
- Rhodospirillum centenum (strain ATCC 51521 / SW): dxs, 1-deoxy-D-xylulose-5-phosphate synthase (B6IRB5; by sequence model)
- Rhodospirillum rubrum (strain ATCC 11170 / ATH 1.1.1 / DSM 467 / LMG 4362 / NCIMB 8255 / S1): dxs2, 1-deoxy-D-xylulose-5-phosphate synthase 2 (Q2RR29; by sequence model); dxs1, 1-deoxy-D-xylulose-5-phosphate synthase 1 (Q2RYD6; by sequence model)
- Rippkaea orientalis (strain PCC 8801 / RF-1) (Cyanothece sp. (strain PCC 8801)): dxs, 1-deoxy-D-xylulose-5-phosphate synthase (B7JVJ6; by sequence model)
- Roseobacter denitrificans (strain ATCC 33942 / OCh 114) (Erythrobacter sp. (strain OCh 114)) (Roseobacter denitrificans): dxs2, 1-deoxy-D-xylulose-5-phosphate synthase 2 (Q16CP0; by sequence model); dxs1, 1-deoxy-D-xylulose-5-phosphate synthase 1 (Q16DV7; by sequence model)
- Ruegeria pomeroyi (strain ATCC 700808 / DSM 15171 / DSS-3) (Silicibacter pomeroyi): dxs, 1-deoxy-D-xylulose-5-phosphate synthase (Q5LX42; by sequence model)
- Ruegeria sp. (strain TM1040) (Silicibacter sp.): dxs, 1-deoxy-D-xylulose-5-phosphate synthase (Q1GCG4; by sequence model)
- Saccharophagus degradans (strain 2-40 / ATCC 43961 / DSM 17024): dxs, 1-deoxy-D-xylulose-5-phosphate synthase (Q21F93; by sequence model)
- Saccharopolyspora erythraea (strain ATCC 11635 / DSM 40517 / JCM 4748 / NBRC 13426 / NCIMB 8594 / NRRL 2338): dxs, 1-deoxy-D-xylulose-5-phosphate synthase (A4FAQ5; by sequence model)
- Salmonella agona (strain SL483): dxs, 1-deoxy-D-xylulose-5-phosphate synthase (B5EXG3; by sequence model)
- Salmonella arizonae (strain ATCC BAA-731 / CDC346-86 / RSK2980): dxs, 1-deoxy-D-xylulose-5-phosphate synthase (A9MM42; by sequence model)
- Salmonella choleraesuis (strain SC-B67): dxs, 1-deoxy-D-xylulose-5-phosphate synthase (Q57SE2; by sequence model)
- Salmonella dublin (strain CT_02021853): dxs, 1-deoxy-D-xylulose-5-phosphate synthase (B5FKS7; by sequence model)
- Salmonella enteritidis PT4 (strain P125109): dxs, 1-deoxy-D-xylulose-5-phosphate synthase (B5QTH0; by sequence model)
- Salmonella gallinarum (strain 287/91 / NCTC 13346): dxs, 1-deoxy-D-xylulose-5-phosphate synthase (B5R6S3; by sequence model)
- Salmonella heidelberg (strain SL476): dxs, 1-deoxy-D-xylulose-5-phosphate synthase (B4T8R3; by sequence model)
- Salmonella newport (strain SL254): dxs, 1-deoxy-D-xylulose-5-phosphate synthase (B4SWR4; by sequence model)
- Salmonella paratyphi A (strain AKU_12601): dxs, 1-deoxy-D-xylulose-5-phosphate synthase (B5BDB0; by sequence model)
- Salmonella paratyphi A (strain ATCC 9150 / SARB42): dxs, 1-deoxy-D-xylulose-5-phosphate synthase (Q5PFR6; by sequence model)
- Salmonella paratyphi B (strain ATCC BAA-1250 / SPB7): dxs, 1-deoxy-D-xylulose-5-phosphate synthase (A9MX09; by sequence model)
- Salmonella paratyphi C (strain RKS4594): dxs, 1-deoxy-D-xylulose-5-phosphate synthase (C0Q7U7; by sequence model)
- Salmonella schwarzengrund (strain CVM19633): dxs, 1-deoxy-D-xylulose-5-phosphate synthase (B4TMA2; by sequence model)
- Salmonella typhi: dxs, 1-deoxy-D-xylulose-5-phosphate synthase (Q8Z8X3; by sequence model)
- Salmonella typhimurium (strain LT2 / SGSC1412 / ATCC 700720): dxs, 1-deoxy-D-xylulose-5-phosphate synthase (Q8ZRD1; by sequence model)
- Serratia proteamaculans (strain 568): dxs, 1-deoxy-D-xylulose-5-phosphate synthase (A8GAP2; by sequence model)
- Shewanella amazonensis (strain ATCC BAA-1098 / SB2B): dxs, 1-deoxy-D-xylulose-5-phosphate synthase (A1S8D4; by sequence model)
- Shewanella baltica (strain OS155 / ATCC BAA-1091): dxs, 1-deoxy-D-xylulose-5-phosphate synthase (A3D2B2; by sequence model)
- Shewanella baltica (strain OS185): dxs, 1-deoxy-D-xylulose-5-phosphate synthase (A6WL04; by sequence model)
- Shewanella baltica (strain OS195): dxs, 1-deoxy-D-xylulose-5-phosphate synthase (A9KTL5; by sequence model)
- Shewanella baltica (strain OS223): dxs, 1-deoxy-D-xylulose-5-phosphate synthase (B8EAU7; by sequence model)
- Shewanella denitrificans (strain OS217 / ATCC BAA-1090 / DSM 15013): dxs, 1-deoxy-D-xylulose-5-phosphate synthase (Q12L26; by sequence model)
- Shewanella frigidimarina (strain NCIMB 400): dxs, 1-deoxy-D-xylulose-5-phosphate synthase (Q07ZD4; by sequence model)
- Shewanella halifaxensis (strain HAW-EB4): dxs, 1-deoxy-D-xylulose-5-phosphate synthase (B0TQ36; by sequence model)
- Shewanella loihica (strain ATCC BAA-1088 / PV-4): dxs, 1-deoxy-D-xylulose-5-phosphate synthase (A3QGN9; by sequence model)
- Shewanella oneidensis (strain ATCC 700550 / JCM 31522 / CIP 106686 / LMG 19005 / NCIMB 14063 / MR-1): dxs, 1-deoxy-D-xylulose-5-phosphate synthase (Q8EGR9; by sequence model)
- Shewanella pealeana (strain ATCC 700345 / ANG-SQ1): dxs, 1-deoxy-D-xylulose-5-phosphate synthase (A8H6X1; by sequence model)
- Shewanella piezotolerans (strain WP3 / JCM 13877): dxs, 1-deoxy-D-xylulose-5-phosphate synthase (B8CS19; by sequence model)
- Shewanella putrefaciens (strain CN-32 / ATCC BAA-453): dxs, 1-deoxy-D-xylulose-5-phosphate synthase (A4Y4X0; by sequence model)
- Shewanella sediminis (strain HAW-EB3): dxs, 1-deoxy-D-xylulose-5-phosphate synthase (A8FYL0; by sequence model)
- Shewanella sp. (strain ANA-3): dxs, 1-deoxy-D-xylulose-5-phosphate synthase (A0KZA9; by sequence model)
- Shewanella sp. (strain MR-4): dxs, 1-deoxy-D-xylulose-5-phosphate synthase (Q0HGL5; by sequence model)
- Shewanella sp. (strain MR-7): dxs, 1-deoxy-D-xylulose-5-phosphate synthase (Q0HSW6; by sequence model)
- Shewanella sp. (strain W3-18-1): dxs, 1-deoxy-D-xylulose-5-phosphate synthase (A1RLV3; by sequence model)
- Shewanella woodyi (strain ATCC 51908 / MS32): dxs, 1-deoxy-D-xylulose-5-phosphate synthase (B1KQY8; by sequence model)
- Shigella boydii serotype 18 (strain CDC 3083-94 / BS512): dxs, 1-deoxy-D-xylulose-5-phosphate synthase (B2U4M3; by sequence model)
- Shigella boydii serotype 4 (strain Sb227): dxs, 1-deoxy-D-xylulose-5-phosphate synthase (Q325I1; by sequence model)
- Shigella dysenteriae serotype 1 (strain Sd197): dxs, 1-deoxy-D-xylulose-5-phosphate synthase (Q32JH8; by sequence model)
- Shigella flexneri: dxs, 1-deoxy-D-xylulose-5-phosphate synthase (Q83SG2; by sequence model)
- Shigella sonnei (strain Ss046): dxs, 1-deoxy-D-xylulose-5-phosphate synthase (Q3Z4Y9; by sequence model)
- Shouchella clausii (strain KSM-K16) (Alkalihalobacillus clausii): dxs, 1-deoxy-D-xylulose-5-phosphate synthase (Q5WF63; by sequence model)
- Sodalis glossinidius (strain morsitans): dxs, 1-deoxy-D-xylulose-5-phosphate synthase (Q2NV94; by sequence model)
- Sphingopyxis alaskensis (strain DSM 13593 / LMG 18877 / RB2256) (Sphingomonas alaskensis): dxs, 1-deoxy-D-xylulose-5-phosphate synthase (Q1GQK9; by sequence model)
- Stenotrophomonas maltophilia (strain K279a): dxs, 1-deoxy-D-xylulose-5-phosphate synthase (B2FN57; by sequence model)
- Streptomyces avermitilis (strain ATCC 31267 / DSM 46492 / JCM 5070 / NBRC 14893 / NCIMB 12804 / NRRL 8165 / MA-4680): dxs2, 1-deoxy-D-xylulose-5-phosphate synthase 2 (Q82KW8; by sequence model); dxs1, 1-deoxy-D-xylulose-5-phosphate synthase 1 (Q82ML4; by sequence model)
- Streptomyces coelicolor (strain ATCC BAA-471 / A3(2) / M145): dxs2, 1-deoxy-D-xylulose-5-phosphate synthase 2 (Q8CJP7; by sequence model); dxs1, 1-deoxy-D-xylulose-5-phosphate synthase 1 (Q9X7W3; by sequence model)
- Streptomyces griseus subsp. griseus (strain JCM 4626 / CBS 651.72 / NBRC 13350 / KCC S-0626 / ISP 5235): dxs, 1-deoxy-D-xylulose-5-phosphate synthase (B1VWJ8; by sequence model)
- Streptomyces sp. (strain CL190): dxs, 1-deoxy-D-xylulose-5-phosphate synthase (Q9RBN6; by sequence model)
- Stutzerimonas stutzeri (strain A1501) (Pseudomonas stutzeri): dxs, 1-deoxy-D-xylulose-5-phosphate synthase (A4VQS8; by sequence model)
- Sulfurimonas denitrificans (strain ATCC 33889 / DSM 1251) (Thiomicrospira denitrificans (strain ATCC 33889 / DSM 1251)): dxs, 1-deoxy-D-xylulose-5-phosphate synthase (Q30TC5; by sequence model)
- Symbiobacterium thermophilum (strain DSM 24528 / JCM 14929 / IAM 14863 / T): dxs, 1-deoxy-D-xylulose-5-phosphate synthase (Q67NB6; by sequence model)
- Synechococcus elongatus (strain ATCC 33912 / PCC 7942 / FACHB-805) (Anacystis nidulans R2): dxs, 1-deoxy-D-xylulose-5-phosphate synthase (Q8GAA0; by sequence model)
- Synechococcus sp. (strain ATCC 27144 / PCC 6301 / SAUG 1402/1) (Anacystis nidulans): dxs, 1-deoxy-D-xylulose-5-phosphate synthase (Q9R6S7; by sequence model)
- Synechococcus sp. (strain CC9311): dxs, 1-deoxy-D-xylulose-5-phosphate synthase (Q0IAA6; by sequence model)
- Synechococcus sp. (strain CC9605): dxs, 1-deoxy-D-xylulose-5-phosphate synthase (Q3AJP8; by sequence model)
- Synechococcus sp. (strain CC9902): dxs, 1-deoxy-D-xylulose-5-phosphate synthase (Q3AXZ4; by sequence model)
- Synechococcus sp. (strain JA-2-3B'a(2-13)) (Cyanobacteria bacterium Yellowstone B-Prime): dxs, 1-deoxy-D-xylulose-5-phosphate synthase (Q2JK64; by sequence model)
- Synechococcus sp. (strain JA-3-3Ab) (Cyanobacteria bacterium Yellowstone A-Prime): dxs, 1-deoxy-D-xylulose-5-phosphate synthase (Q2JTX2; by sequence model)
- Synechococcus sp. (strain RCC307): dxs, 1-deoxy-D-xylulose-5-phosphate synthase (A5GTT4; by sequence model)
- Synechococcus sp. (strain WH7803): dxs, 1-deoxy-D-xylulose-5-phosphate synthase (A5GL34; by sequence model)
- Synechocystis sp. (strain ATCC 27184 / PCC 6803 / Kazusa): dxs, 1-deoxy-D-xylulose-5-phosphate synthase (P73067; by sequence model)
- Syntrophomonas wolfei subsp. wolfei (strain DSM 2245B / Goettingen): dxs, 1-deoxy-D-xylulose-5-phosphate synthase (Q0AZE2; by sequence model)
- Syntrophotalea carbinolica (strain DSM 2380 / NBRC 103641 / GraBd1) (Pelobacter carbinolicus): dxs, 1-deoxy-D-xylulose-5-phosphate synthase (Q3A3Z6; by sequence model)
- Syntrophus aciditrophicus (strain SB): dxs, 1-deoxy-D-xylulose-5-phosphate synthase (Q2LUA7; by sequence model)
- Thermobifida fusca (strain YX): dxs, 1-deoxy-D-xylulose-5-phosphate synthase (Q47NL9; by sequence model)
- Thermomicrobium roseum (strain ATCC 27502 / DSM 5159 / P-2): dxs, 1-deoxy-D-xylulose-5-phosphate synthase (B9L1L6; by sequence model)
- Thermosynechococcus vestitus (strain NIES-2133 / IAM M-273 / BP-1): dxs, 1-deoxy-D-xylulose-5-phosphate synthase (Q8DL74; by sequence model)
- Thermotoga maritima (strain ATCC 43589 / DSM 3109 / JCM 10099 / NBRC 100826 / MSB8): dxs, 1-deoxy-D-xylulose-5-phosphate synthase (Q9X291; by sequence model)
- Thermotoga petrophila (strain ATCC BAA-488 / DSM 13995 / JCM 10881 / RKU-1): dxs, 1-deoxy-D-xylulose-5-phosphate synthase (A5ILK2; by sequence model)
- Thermotoga sp. (strain RQ2): dxs, 1-deoxy-D-xylulose-5-phosphate synthase (B1LAQ3; by sequence model)
- Thermus thermophilus (strain ATCC 27634 / DSM 579 / HB8): dxs, 1-deoxy-D-xylulose-5-phosphate synthase (Q5SMD7; by sequence model)
- Thermus thermophilus (strain ATCC BAA-163 / DSM 7039 / HB27): dxs, 1-deoxy-D-xylulose-5-phosphate synthase (Q72H81; by sequence model)
- Thioalkalivibrio sulfidiphilus (strain HL-EbGR7): dxs, 1-deoxy-D-xylulose-5-phosphate synthase (B8GN62; by sequence model)
- Thiobacillus denitrificans (strain ATCC 25259 / T1): dxs, 1-deoxy-D-xylulose-5-phosphate synthase (Q3SKF1; by sequence model)
- Treponema denticola (strain ATCC 35405 / DSM 14222 / CIP 103919 / JCM 8153 / KCTC 15104): dxs, 1-deoxy-D-xylulose-5-phosphate synthase (Q73LF4; by sequence model)
- Treponema pallidum (strain DSM 117211 / Nichols): dxs, 1-deoxy-D-xylulose-5-phosphate synthase (O83796; by sequence model)
- Treponema pallidum subsp. pallidum (strain SS14): dxs, 1-deoxy-D-xylulose-5-phosphate synthase (B2S462; by sequence model)
- Trichodesmium erythraeum (strain IMS101): dxs, 1-deoxy-D-xylulose-5-phosphate synthase (Q10ZY2; by sequence model)
- Trichormus variabilis (strain ATCC 29413 / PCC 7937) (Anabaena variabilis): dxs, 1-deoxy-D-xylulose-5-phosphate synthase (Q3M4F6; by sequence model)
- Tropheryma whipplei (strain TW08/27) (Whipple's bacillus): dxs, 1-deoxy-D-xylulose-5-phosphate synthase (Q83I20; by sequence model)
- Tropheryma whipplei (strain Twist) (Whipple's bacillus): dxs, 1-deoxy-D-xylulose-5-phosphate synthase (Q83G46; by sequence model)
- Verminephrobacter eiseniae (strain EF01-2): dxs, 1-deoxy-D-xylulose-5-phosphate synthase (A1WN06; by sequence model)
- Vibrio atlanticus (strain LGP32) (Vibrio splendidus (strain Mel32)): dxs, 1-deoxy-D-xylulose-5-phosphate synthase (B7VJA1; by sequence model)
- Vibrio campbellii (strain ATCC BAA-1116): dxs, 1-deoxy-D-xylulose-5-phosphate synthase (A7MYC6; by sequence model)
- Vibrio cholerae serotype O1 (strain ATCC 39315 / El Tor Inaba N16961): dxs, 1-deoxy-D-xylulose-5-phosphate synthase (Q9KTL3; by sequence model)
- Vibrio cholerae serotype O1 (strain ATCC 39541 / Classical Ogawa 395 / O395): dxs, 1-deoxy-D-xylulose-5-phosphate synthase (A5F331; by sequence model)
- Vibrio cholerae serotype O1 (strain M66-2): dxs, 1-deoxy-D-xylulose-5-phosphate synthase (C3LTD9; by sequence model)
- Vibrio parahaemolyticus serotype O3:K6 (strain RIMD 2210633): dxs, 1-deoxy-D-xylulose-5-phosphate synthase (Q87RU0; by sequence model)
- Vibrio vulnificus (strain CMCP6): dxs, 1-deoxy-D-xylulose-5-phosphate synthase (Q8DFA3; by sequence model)
- Vibrio vulnificus (strain YJ016): dxs, 1-deoxy-D-xylulose-5-phosphate synthase (Q7MN49; by sequence model)
- Wigglesworthia glossinidia brevipalpis: dxs, 1-deoxy-D-xylulose-5-phosphate synthase (Q8D357; by sequence model)
- Wolinella succinogenes (strain ATCC 29543 / DSM 1740 / CCUG 13145 / JCM 31913 / LMG 7466 / NCTC 11488 / FDC 602W) (Vibrio succinogenes): dxs, 1-deoxy-D-xylulose-5-phosphate synthase (Q7M7Z0; by sequence model)
- Xanthobacter versatilis: dxs, 1-deoxy-D-xylulose-5-phosphate synthase (A7IPK6; by sequence model)
- Xanthomonas campestris pv. campestris (strain 8004): dxs, 1-deoxy-D-xylulose-5-phosphate synthase (Q4UW29; by sequence model)
- Xanthomonas campestris pv. campestris (strain ATCC 33913 / DSM 3586 / NCPPB 528 / LMG 568 / P 25): dxs, 1-deoxy-D-xylulose-5-phosphate synthase (Q8P815; by sequence model)
- Xanthomonas citri pv. citri (strain 306): dxs, 1-deoxy-D-xylulose-5-phosphate synthase (Q8PJG7; by sequence model)
- Xanthomonas euvesicatoria pv. vesicatoria (strain 85-10) (Xanthomonas campestris pv. vesicatoria): dxs, 1-deoxy-D-xylulose-5-phosphate synthase (Q3BRW8; by sequence model)
- Xanthomonas oryzae pv. oryzae (strain KACC10331 / KXO85): dxs, 1-deoxy-D-xylulose-5-phosphate synthase (Q5H1A0; by sequence model)
- Xanthomonas oryzae pv. oryzae (strain MAFF 311018): dxs, 1-deoxy-D-xylulose-5-phosphate synthase (Q2P472; by sequence model)
- Xanthomonas oryzae pv. oryzae (strain PXO99A): dxs, 1-deoxy-D-xylulose-5-phosphate synthase (B2SQV8; by sequence model)
- Xylella fastidiosa (strain 9a5c): dxs, 1-deoxy-D-xylulose-5-phosphate synthase (Q9PB95; by sequence model)
- Xylella fastidiosa (strain M12): dxs, 1-deoxy-D-xylulose-5-phosphate synthase (B0U3E1; by sequence model)
- Xylella fastidiosa (strain M23): dxs, 1-deoxy-D-xylulose-5-phosphate synthase (B2I607; by sequence model)
- Xylella fastidiosa (strain Temecula1 / ATCC 700964): dxs, 1-deoxy-D-xylulose-5-phosphate synthase (Q87C03; by sequence model)
- Yersinia enterocolitica serotype O:8 / biotype 1B (strain NCTC 13174 / 8081): dxs, 1-deoxy-D-xylulose-5-phosphate synthase (A1JNR7; by sequence model)
- Yersinia pestis: dxs, 1-deoxy-D-xylulose-5-phosphate synthase (Q8ZC45; by sequence model)
- Yersinia pestis (strain Pestoides F): dxs, 1-deoxy-D-xylulose-5-phosphate synthase (A4TPG2; by sequence model)
- Yersinia pestis bv. Antiqua (strain Angola): dxs, 1-deoxy-D-xylulose-5-phosphate synthase (A9QZS3; by sequence model)
- Yersinia pestis bv. Antiqua (strain Antiqua): dxs, 1-deoxy-D-xylulose-5-phosphate synthase (Q1C4I9; by sequence model)
- Yersinia pestis bv. Antiqua (strain Nepal516): dxs, 1-deoxy-D-xylulose-5-phosphate synthase (Q1CL87; by sequence model)
- Yersinia pseudotuberculosis serotype I (strain IP32953): dxs, 1-deoxy-D-xylulose-5-phosphate synthase (Q66DV4; by sequence model)
- Yersinia pseudotuberculosis serotype IB (strain PB1/+): dxs, 1-deoxy-D-xylulose-5-phosphate synthase (B2K6T7; by sequence model)
- Yersinia pseudotuberculosis serotype O:1b (strain IP 31758): dxs, 1-deoxy-D-xylulose-5-phosphate synthase (A7FLE4; by sequence model)
- Yersinia pseudotuberculosis serotype O:3 (strain YPIII): dxs, 1-deoxy-D-xylulose-5-phosphate synthase (B1JID8; by sequence model)
- Zymomonas mobilis subsp. mobilis (strain ATCC 31821 / ZM4 / CP4): dxs2, 1-deoxy-D-xylulose-5-phosphate synthase 2 (Q5NM38; by sequence model); dxs1, 1-deoxy-D-xylulose-5-phosphate synthase 1 (Q5NN52; by sequence model)

Literature: PMID:35508530, PMID:12499403
